SiaR regulon
Haemophilus somnus 2336, RegPrecise 3

Biological process: Sialic acid utilization
Effector: Glucosamine-6-phosphate
Regulator family: RpiR
Regulator locus tag: HSM_1107
Regulog: SiaR - Pasteurellales
Regulator type: Transcription factor
Regulation mode: repressor (activator)
Size: 10 genes in 3 operons
Method: comparative genomics reconstruction; positions are relative to the first gene's start codon

Regulated operons:
Operon nagB-nagA
  Site: TCTGAAATAAAACTTCATT at -56 (score 5.2)
  nagB (HSM_1505): Glucosamine-6-phosphate deaminase (EC 3.5.99.6)
  nagA (HSM_1504): N-acetylglucosamine-6-phosphate deacetylase (EC 3.5.1.25)
Operon siaP-siaT
  Sites: TTTGGTGTTTTACTCCAGA at -156 (score 4.1); TCTGAAATAAAACTCTATA at -106 (score 4.4)
  siaP (HSM_1112): Sialic acid-binding periplasmic protein SiaP (N-acetylneuraminic-binding protein) (Neu5Ac-binding protein)(Extracytoplasmic solute receptor protein siaP)
  siaT (HSM_1113): TRAP-type transport system, large permease component, N-acetylneuraminate transporter / TRAP-type transport system, small permease component, N-acetylneuraminate transporter
Operon neuA-nanE-nanK-yhcH-siaR-nanA
  Sites: TATAGAGTTTTATTTCAGA at -145 (score 4.4); TCTGGAGTAAAACACCAAA at -95 (score 4.1)
  neuA (HSM_1111): Putative N-acylneuraminate cytidylyltransferase (EC 2.7.7.43)
  nanE (HSM_1110): N-acetylmannosamine-6-phosphate 2-epimerase (EC 5.1.3.9)
  nanK (HSM_1109): N-acetylmannosamine kinase (EC 2.7.1.60)
  yhcH (HSM_1108): Uncharacterized protein yhcH
  siaR (HSM_1107): Sialic acid utilization regulator, RpiR family
  nanA (HSM_1106): N-acetylneuraminate lyase (EC 4.1.3.3)
